Pathway figure: Novel Streptomyces species producing thiolutin with anti-MRSA activity and insights into its biosynthetic gene cluster
Paper: A novel Streptomyces species producing thiolutin with anti-MRSA activity and insights into its biosynthetic gene cluster. Xiaomin Niu, et al. Front Microbiol. 2026 Feb 27;17(NA). PMC12982422, F9

Caption: The biosynthetic pathway of thiolutin in Streptomyces flavimicrosus HMX112T
